# DGKA (Diacylglycerol kinase alpha, P20192), Sus scrofa

Lipid metabolism enzyme curated in SwissLipids (SLP:000000924). Curated reactions: 3.

1. ATP + 1,2-didecanoyl-sn-glycerol => H+ + 1,2-didecanoyl-sn-glycero-3-phosphate + ADP (RHEA:43429)
2. 1,2-di-(9Z-octadecenoyl)-sn-glycerol + ATP => 1,2-di-(9Z-octadecenoyl)-sn-glycero-3-phosphate + ADP + H+ (RHEA:40328)
3. ATP + 1-octadecanoyl-2-(5Z,8Z,11Z,14Z-eicosatetraenoyl)-sn-glycerol => H+ + ADP + 1-octadecanoyl-2-(5Z,8Z,11Z,14Z-eicosatetraenoyl)-sn-glycero-3-phosphate (RHEA:40324)